Text mining of the figure suggests these Homo sapiens genes: NRARP, NOTCH1, FBXW7, MIR9-2
Text mining of the figure suggests these Mus musculus genes: Nrarp, Notch1, Fbxw7, Mir9-2

Caption: TA, transcriptional activation; DT, direct targeting.
Paper: MicroRNA expression and activity in T-cell acute lymphoblastic leukemia. Fang Ye. Oncotarget. 2018 Jan 12;9(4):5445-5458. PMC5797063, F1
Pathway figure: MicroRNA expression and activity in T-cell acute lymphoblastic leukemia
